Organism: Mus musculus (Mouse)

Sub-pathway: sarcosine from betaine
Step 1 of 2: Betaine--homocysteine S-methyltransferase 1, gene Bhmt, UniProt O35490, EC 2.1.1.5
  L-homocysteine + glycine betaine => N,N-dimethylglycine + L-methionine [RHEA:22336]
  Cofactors: Zn(2+)
  Location: Cytoplasm, cytosol. Nucleus
Step 2 of 2: Dimethylglycine dehydrogenase, mitochondrial, gene Dmgdh, UniProt Q9DBT9, EC 1.5.8.4
  (6S)-5,6,7,8-tetrahydrofolyl-(gamma-L-Glu)(n) + N,N-dimethylglycine + oxidized [electron-transfer flavoprotein] + H(+) = (6R)-5,10-methylenetetrahydrofolyl-(gamma-L-Glu)(n) + sarcosine + reduced [electron-transfer flavoprotein] [RHEA:52856]
  Cofactors: FAD
  Location: Mitochondrion

Pathway: betaine degradation (amine and polyamine degradation) in Mus musculus (Mouse).
